Drug: Sodium polystyrene sulfonate (JP18/USP)
KEGG drug D03263
Also called: Kayexalate (TN); Kionex (TN)

[Properties]
Formula: (C8H7O3S. Na)n

[Efficacy]
Antihyperkalemic

[Interactions]
Drug interaction

[Products]
KIONEX (ANI Pharmaceuticals), SODIUM POLYSTYRENE SULFONATE (ATLANTIC BIOLOGICALS CORP.), SODIUM POLYSTYRENE SULFONATE (ATLANTIC BIOLOGICALS CORP.), SODIUM POLYSTYRENE SULFONATE (Bryant Ranch Prepack), SODIUM POLYSTYRENE SULFONATE (Bryant Ranch Prepack), SODIUM POLYSTYRENE SULFONATE (Bryant Ranch Prepack), SODIUM POLYSTYRENE SULFONATE (Bryant Ranch Prepack), SODIUM POLYSTYRENE SULFONATE (Bryant Ranch Prepack), SODIUM POLYSTYRENE SULFONATE (CMP Pharma), SODIUM POLYSTYRENE SULFONATE (CMP Pharma), SODIUM POLYSTYRENE SULFONATE (Cardinal Health 107), SODIUM POLYSTYRENE SULFONATE (Chartwell RX), SODIUM POLYSTYRENE SULFONATE (Epic Pharma), SODIUM POLYSTYRENE SULFONATE (KVK-Tech), SODIUM POLYSTYRENE SULFONATE (Marlex Pharmaceuticals), SODIUM POLYSTYRENE SULFONATE (PuraCap Laboratories), SODIUM POLYSTYRENE SULFONATE (SUNRISE PHARMACEUTICAL)

[Classification]
Anatomical Therapeutic Chemical (ATC) classification > V VARIOUS > V03 ALL OTHER THERAPEUTIC PRODUCTS > V03A ALL OTHER THERAPEUTIC PRODUCTS > V03AE Drugs for treatment of hyperkalemia and hyperphosphatemia > V03AE01 Polystyrene sulfonate
USP drug classification > Electrolytes/Minerals/Metals/Vitamins > Potassium Binders > Sodium Polystyrene Sulfonate
Therapeutic category of drugs in Japan > 2  Agents affecting individual organs > 21  Cardiovascular agents > 219  Miscellaneous > 2190  Miscellaneous
Drugs listed in the Japanese Pharmacopoeia > Chemicals

[Comment]
Ion-exchange resin (potassium)
Therapeutic category: 2190
ATC code: V03AE01
Chemical structure group: DG01160
Product (DG01160): D03263<JP/US> D03270<JP>

[Cross-references]
CAS: 25704-18-1
PubChem: 17397416
NIKKAJI: J2.215.162B
